Text mining of the figure suggests these Homo sapiens genes: FH, MAL, CS, GC
Text mining of the figure suggests these Mus musculus genes: fh, Mal, Cs, Gc

Caption: Schemes of normoxic vs. hypoxic metabolism for glycolytic cells with or without inhibited aminotransferases and GDH. Hypothetical interpretation of the obtained data for glycolytic cells is illustrated by thicker arrows representing higher metabolic fluxes or gray dotted arrows representing interrupted or inhibited fluxes. Abbreviations see Figure .
Paper: Aglycemic HepG2 Cells Switch From Aminotransferase Glutaminolytic Pathway of Pyruvate Utilization to Complete Krebs Cycle at Hypoxia. Jan Ježek, et al. Front Endocrinol (Lausanne). 2018;9:637. PMC6212521, F8
Pathway figure: Schemes of normoxic vs
